Reactions of EC class 1.6.5 outside named pathways (BKMS-react)

- NADPH dehydrogenase (quinone) (EC 1.6.5.10): NADPH + H+ + acceptor = NADP+ + reduced acceptor
   note: natural substrates, generic
   ids: KEGG R00282; MetaCyc NADPH-DEHYDROGENASE-RXN; BRENDA BR36924
-  (EC 1.6.5); NAD(P)H dehydrogenase (quinone) (EC 1.6.5.2); NADH:quinone reductase (non-electrogenic) (EC 1.6.5.9): NADH + H+ + a quinone = NAD+ + a hydroquinone
   note: natural substrates
   ids: KEGG R07358; MetaCyc RXN0-6722,RXN0-7386_WOP; SABIO-RK 8635; BRENDA BR36985_WOP,BS259446
-  (EC 1.6.5); NADPH dehydrogenase (quinone) (EC 1.6.5.10); NAD(P)H dehydrogenase (quinone) (EC 1.6.5.2); NADPH:quinone reductase (EC 1.6.5.5); p-benzoquinone reductase (NADPH) (EC 1.6.5.6): p-toluquinone + NADPH + H+ = NADP+ + 2-methylbenzene-1,4-diol
   note: natural substrates
   ids: MetaCyc RXN0-5387; SABIO-RK 9899; BRENDA BS189445,BS260148
- NADH:quinone reductase (non-electrogenic) (EC 1.6.5.9): NADH + ubiquinone-6 = NAD+ + ubiquinol-6
   note: natural substrates
   ids: MetaCyc RXN0-5330-YEAST; BRENDA BS259442
- 2-hydroxy-1,4-benzoquinone reductase (EC 1.6.5.7): 5-chloro-2-hydroxy-[1,4]-benzoquinone + NADH = 5-chloro-1,2,4-trihydroxybenzene + NAD+
   note: natural substrates
   ids: BRENDA BS189464
- NADPH:quinone reductase (EC 1.6.5.5): ferricytochrome + NADPH + H+ = ferrocytochrome + NADP+
   note: natural substrates, protein
   ids: KEGG R00106; BRENDA BS405129
- NADPH dehydrogenase (quinone) (EC 1.6.5.10); NAD(P)H dehydrogenase (quinone) (EC 1.6.5.2): NADPH + H+ + duroquinone = NADP+ + duroquinol
   note: natural substrates
   ids: SABIO-RK 10081; BRENDA BS260149
- NADH:quinone reductase (non-electrogenic) (EC 1.6.5.9); NAD(P)H dehydrogenase (quinone) (EC 1.6.5.2): electron-transfer quinone + NADH + H+ = electron-transfer quinol + NAD+
   note: natural substrates
   ids: MetaCyc 1.6.99.5-RXN,NQOR-RXN_WOP
- NAD(P)H dehydrogenase (quinone) (EC 1.6.5.2); NADPH dehydrogenase (quinone) (EC 1.6.5.10): electron-transfer quinone + NADPH + H+ = electron-transfer quinol + NADP+
   note: natural substrates
   ids: MetaCyc NQOR-RXN,RXN0-271
- NADH:quinone reductase (non-electrogenic) (EC 1.6.5.9): menaquinone-9 + NADH + H+ = menaquinol-9 + NAD+
   note: natural substrates
   ids: MetaCyc RXN-21546
- NADPH dehydrogenase (quinone) (EC 1.6.5.10): menaquinone + NADPH + H+ = menaquinol + NADP+
   note: natural substrates
   ids: MetaCyc RXN-22595
- NAD(P)H dehydrogenase (quinone) (EC 1.6.5.2): NADH + H+ + ubiquinone = NAD+ + ubiquinone
   note: natural substrates
   ids: BRENDA BS402783
- NAD(P)H dehydrogenase (quinone) (EC 1.6.5.2); NADH:quinone reductase (non-electrogenic) (EC 1.6.5.9): NADH + ubiquinone-10 = NAD+ + ubiquinol-10
   note: natural substrates
   ids: BRENDA BS259445
- NAD(P)H dehydrogenase (quinone) (EC 1.6.5.2): NADH + H+ + atovaquone = NAD+ + reduced atovaquone
   note: natural substrates, generic
   ids: BRENDA BS413488
- NAD(P)H dehydrogenase (quinone) (EC 1.6.5.2): NADPH + H+ + ubiquinone-10 = NADP+ + ubiquinol-10
   note: natural substrates
   ids: BRENDA BS375195